Type: protein
Organism: Homo sapiens

Targets:
[this protein] up-regulates MAP1B by binding. PMID 18806760
[this protein] down-regulates MAPK1 by binding. PMID 15616583
[this protein] up-regulates the quantity of APP by phosphorylation at Thr743. PMID 27094130
[this protein] up-regulates BECN1 by phosphorylation at Thr119. PMID 19395874, PMID 19180116
[this protein] up-regulates the activity of GRIN2B by phosphorylation at Ser1303. PMID 20141836
[this protein] up-regulates the activity of MYL12A by phosphorylation at Ser19, Thr18. PMID 11485996
[this protein] up-regulates the activity of NDRG2 by phosphorylation. PMID 32500074
[this protein] up-regulates the activity of PKD1 by phosphorylation. PMID 28361035
[this protein] up-regulates the quantity of SNCA by phosphorylation at Ser129. PMID 32624505
[this protein] up-regulates TP53 by phosphorylation at Ser20, Thr18. PMID 17339337
[this protein] up-regulates the activity of TPM1 by phosphorylation at Ser283. PMID 17895359
[this protein] down-regulates CAMKK2 by phosphorylation at Ser511. PMID 15209507
[this protein] down-regulates the activity of [this protein] by phosphorylation at Ser308. PMID 11579085
[this protein] down-regulates the activity of DDX58 by phosphorylation at Ser8, Thr667. PMID 30985869, PMID 28132841
[this protein] destabilizes PELI1 by phosphorylation at Ser39. PMID 33052227
[this protein] down-regulates the activity of PIN1 by phosphorylation at Ser71. PMID 21497122
[this protein] down-regulates the activity of STX1A by phosphorylation at Ser188. PMID 12730201
[this protein] acts, with unknown effect, on CAMKK2 by phosphorylation at Ser511. PMID 15209507
[this protein] acts, with unknown effect, on MCM3 by phosphorylation at Ser160. PMID 18283219
[this protein] acts, with unknown effect, on RPL5 by phosphorylation. PMID 18283219

Regulator: DAPK1
Identifier: P53355
Protein name: Death-associated protein kinase 1